Enzyme: CAMK1 (calcium/calmodulin dependent protein kinase I)
Species: Homo sapiens
Database: iPTMnet

Substrates (phosphorylation sites) (16):
- ARHGEF7 (Rho guanine nucleotide exchange factor 7): S694 (neXtProt); PMID 18184567
- ATF1 (activating transcription factor 1): S63 (HPRD); S63 (neXtProt); PMID 20068231, 8663317, 8621702
- CAMK1 (calcium/calmodulin dependent protein kinase I): T177 (HPRD); PMID 7641687
- DNM1L (dynamin 1L): S637 (UniProt); PMID 17553808
- EIF4G3 (eukaryotic translation initiation factor 4 gamma 3): S1156 (HPRD); S1156 (neXtProt); S1156 (SIGNOR); PMID 14507913
- GCM1 (GCM transcription factor 1): S47 (neXtProt); S47 (SIGNOR); PMID 21791615
- HDAC5 (histone deacetylase 5): S259 (HPRD); S498 (HPRD); S260 (HPRD); S499 (HPRD); S259 (neXtProt); S498 (neXtProt); S259 (SIGNOR); S498 (SIGNOR); PMID 11081517, 11114197, 15367659
- KRT18 (keratin 18): S53 (SIGNOR); PMID 7523419
- MARK2 (microtubule affinity regulating kinase 2): S91 (neXtProt); S92 (neXtProt); S93 (neXtProt); T294 (neXtProt); PMID 17442826
- MYL9 (myosin light chain 9): S20 (neXtProt); PMID 12081505
- NOS1 (nitric oxide synthase 1): S746 (HPRD); S852 (HPRD); S746 (neXtProt); PMID 15251453, 10400690, 10874031, 12630910, 1375933
- NUMB (NUMB endocytic adaptor protein): S276 (neXtProt); S295 (neXtProt); S276 (SIGNOR); PMID 17022975
- PPME1 (protein phosphatase methylesterase 1): S15 (SIGNOR); PMID 24841198
- RPS19 (ribosomal protein S19): S59 (neXtProt); PMID 19200342
- SIK1 (salt inducible kinase 1): T322 (neXtProt); PMID 17939993
- SYN1 (synapsin I): S9 (HPRD); S9 (neXtProt); PMID 10571231, 12237306, 9395448, 8022798
